Polyphosphate kinase (gene PPK, UniProt Q6G327, HMDBP14031); also called ATP-polyphosphate phosphotransferase, Polyphosphoric acid kinase

Organism: Bartonella henselae str. Houston-1
EC: 2.7.4.1
Specific function: Catalyzes the reversible transfer of the terminal phosphate of ATP to form a long-chain polyphosphate (polyP).
Domains: PP_kinase (PF02503), PP_kinase_C (PF13090), PP_kinase_C_1 (PF17941), PP_kinase_N (PF13089)

Pathways
Oxidative phosphorylation (map00190); RNA degradation (map03018)

Associated metabolites
Phosphohistidine

Gene Ontology
Biological process: polyphosphate biosynthetic process
Cellular component: polyphosphate kinase complex
Molecular function: metal ion binding; ATP binding; polyphosphate kinase activity

References
PMID 15210978